1-deoxy-D-xylulose 5-phosphate biosynthesis in Escherichia coli (strain ATCC 8739 / DSM 1576 / NBRC 3972 / NCIMB 8545 / WDCM 00012 / Crooks)

Class: Metabolic intermediate biosynthesis

Sub-pathway: 1-deoxy-D-xylulose 5-phosphate from D-glyceraldehyde 3-phosphate and pyruvate
Step 1 of 1: 1-deoxy-D-xylulose-5-phosphate synthase, gene dxs (EcolC_3213), UniProt B1J029, EC 2.2.1.7
  D-glyceraldehyde 3-phosphate + pyruvate + H(+) = 1-deoxy-D-xylulose 5-phosphate + CO2 [RHEA:12605]
  Cofactors: Mg(2+), thiamine diphosphate
  Evidence for the pathway: by sequence model
